Kinetic measurements of one enzymatic reaction
Escherichia coli: ferric-chelate reductase (NADPH) (EC 1.16.1.9), yqjH (Q46871). Source: Fur and the novel regulator YqjI control transcription of the ferric reductase gene yqjH in Escherichia coli (PMID 21097627).
  - forward direction; cofactor FAD; recombinant; pH 7.5; specific enz. activity 3.667e-07 mol s^-1 g^-1, concentration(NADPH) 0.00025 M, concentration(Fe3+) 0 to 0.002 M, concentration(unknown compound) 7.3e-07 M, Km(Fe3+) 3.3e-05 M
  - forward direction; cofactor FAD; recombinant; pH 7.5; concentration(NADPH) 0 to 0.00025 M, concentration(unknown compound) 7.3e-07 M, Km(NADPH) 4.3e-05 M, concentration(Fe3+) 0.002 M
  - forward direction; cofactor FAD; concentration(NADPH) 0 to 0.001 M, specific enz. activity 1.667e-08 mol s^-1 g^-1, concentration(Fe3+) 0 to 0.0007 M
Homo sapiens: ferric-chelate reductase (NADPH) (EC 1.16.1.9), BLVRB (P30043). Source: Initial-rate kinetics of the flavin reductase reaction catalysed by human biliverdin-IXbeta reductase (BVR-B) (PMID 10620517).
  - forward direction; tissue liver; cofactor Riboflavin-5-phosphate; recombinant; pH 7.5, 25 °C; Km(Fe3+) 2.56e-06 M, concentration(Riboflavin-5-phosphate) 0.00015 M, concentration(NADPH) 5e-05 M

Reaction: NADPH + 2 Fe3+ <-> H+ + NADP+ + 2 Fe2+ (SABIO-RK)
KEGG Reaction: R09541
MetaNetX Reaction: MNXR112960